# PRNP
Organism: Homo sapiens
Identifier: F7VJQ1
Protein name: Alternative prion protein

Regulation collected from pathway and interaction resources:
- CDK5 (Cyclin-dependent kinase 5) activates PRNP [PhosphoSite, SIGNOR, iPTMnet; PMID 24360565, 25572400, 19587281]
- HSPA5 (Endoplasmic reticulum chaperone BiP) activates PRNP [BioGRID, HPRD, KEGG, SPIKE, Wang; PMID 10970892, 15146195, 16713569]
- APLP1 (Amyloid beta precursor like protein 1) acts on PRNP [HPRD, SPIKE; PMID 15146195, 16713569]
- HSPD1 (60 kDa heat shock protein, mitochondrial) activates PRNP [HPRD, SPIKE; PMID 8676499, 16713569]
- ADRB2 (Beta-2 adrenergic receptor) acts on PRNP [Cellinker; PMID 28298427]
- BCL2 (Apoptosis regulator Bcl-2) activates PRNP [SPIKE, Wang; PMID 16713569]
- CCR1 (C-C chemokine receptor type 1) acts on PRNP [Cellinker; PMID 28298427]
- CSNK2A1 (Casein kinase II subunit alpha) acts on PRNP [HPRD, PhosphoPoint; PMID 11062072]
- CSNK2A2 (Casein kinase II subunit alpha') acts on PRNP [HPRD, PhosphoPoint; PMID 11062072]
- F2RL1 (Proteinase-activated receptor 2) acts on PRNP [Cellinker; PMID 25402006]
- FZD7 (Frizzled-7) acts on PRNP [Cellinker; PMID 25402006]
- PTAFR (Platelet-activating factor receptor) acts on PRNP [Cellinker; PMID 28298427]
- SP1 (Transcription factor Sp1) activates PRNP [SPIKE; PMID 19064990]
- Signalling regulators without a cited paper, each activates PRNP: DNAJB6, GFAP, LAMA1, LAMA2, LAMA3, LAMA4, LAMA5, LAMB1, LAMB3, LAMC2, LAMC3, PTK2, RSKR, TYRO3 [Wang]; LAMB2 [KEGG, Wang]; LAMC1 [KEGG, SPIKE, Wang]; RPSA [SPIKE, Wang]
- Signalling regulators without a cited paper, each acts on PRNP: NFE2L2 [SPIKE]
- SP1 (Transcription factor Sp1) induces transcription of PRNP [ExTRI, TRRUST, DoRothEA confidence D; PMID 18505676, 18990686, 19064990, 20158453, 23131565, 8619825]
- TP53 (Cellular tumor antigen p53) induces transcription of PRNP [ExTRI, NTNU.Curated; PMID 19064990, 24339999]
- FOXO3 (Forkhead box protein O3) represses transcription of PRNP [ExTRI, NTNU.Curated; PMID 23967259]
- HIF1A (Hypoxia-inducible factor 1-alpha) induces transcription of PRNP [ExTRI, NTNU.Curated; PMID 23131565]
- MTF1 (Metal regulatory transcription factor 1) induces transcription of PRNP [TRRUST, DoRothEA confidence D; PMID 18990686]
- NFE2L2 (Nuclear factor erythroid 2-related factor 2) induces transcription of PRNP [ExTRI, NTNU.Curated; PMID 18769717]
- XBP1 (X-box-binding protein 1) induces transcription of PRNP [JASPAR, TRRUST, DoRothEA confidence C; PMID 23737521]
- Transcription factors without a cited paper, each regulates transcription of PRNP: JUN [HOCOMOCO, RegNetwork, TRED, DoRothEA confidence C]
- Binding partners, no direction known: ADAM23 [HPRD, InnateDB, SPIKE; PMID 15146195, 19477226, 16713569]; ADAP2 [Lit-BM-17, SPIKE; PMID 18482256]; AGO1 [HINT, IntAct, Lit-BM-17, SPIKE; PMID 18482256, 22484317]; AIFM3 [Lit-BM-17, SPIKE; PMID 18482256]; APBB1 [HPRD, SPIKE; PMID 15146195, 16713569]; APLP2 [HPRD, SPIKE; PMID 15146195, 16713569]; APOE [HPRD, SPIKE; PMID 15146195, 16713569]; APP [HINT, IntAct, Lit-BM-17, SPIKE; PMID 16286452, 24028865, 23907583, 32814053, 23236467, 17145710]; BAG6 [HPRD, SPIKE; PMID 16169070, 16713569]; CIRBP [Lit-BM-17, SPIKE; PMID 18482256]; CLSTN1 [HPRD, SPIKE; PMID 15146195, 16713569]; CLU [HPRD, Lit-BM-17, SPIKE; PMID 15146195, 18786636, 16713569]; CNTN1 [HPRD, SPIKE; PMID 15146195, 16713569]; CWC15 [Lit-BM-17, SPIKE; PMID 18482256]; DNM1 [HPRD, SPIKE; PMID 15146195, 16713569]; DPP6 [HPRD, SPIKE; PMID 15146195, 16713569]; ERI3 [HPRD, SPIKE; PMID 11571277, 16713569]; FGF13 [Lit-BM-17, SPIKE; PMID 18482256]; FHL1 [HINT, Lit-BM-17, SPIKE; PMID 18482256, 28671123]; GRB2 [Adhesome, HPRD, SPIKE; PMID 11571277, 15301538, 16713569]; HOXA1 [Lit-BM-17, SPIKE; PMID 18482256]; IER3 [Lit-BM-17, SPIKE; PMID 18482256]; L1CAM [HPRD, SPIKE; PMID 15146195, 16713569]; LSAMP [HPRD, SPIKE; PMID 15146195, 16713569]; MAG [HPRD, SPIKE; PMID 15146195, 16713569]; MARK4 [Lit-BM-17, SPIKE; PMID 18482256]; MOG [HPRD, SPIKE; PMID 15146195, 16713569]; MPG [Lit-BM-17, SPIKE; PMID 18482256]; MTG1 [Lit-BM-17, SPIKE; PMID 18482256]; NCAM2 [HPRD, SPIKE; PMID 15146195, 16713569]
- Binding partners, no direction known: NECTIN1 [HPRD, SPIKE; PMID 15146195, 16713569]; NHP2 [Lit-BM-17, SPIKE; PMID 18482256]; P4HB [HPRD, SPIKE; PMID 15146195, 16713569]; PDE4DIP [Lit-BM-17, SPIKE; PMID 18482256]; PLG [HPRD, SPIKE; PMID 11100730, 16713569]; PPP1R14A [Lit-BM-17, SPIKE; PMID 18482256]; PRNP [DIP, HINT, IntAct, KEGG, Lit-BM-17, SPIKE; PMID 18025469, 18436646, 19204296, 19278656, 16286452, 19927125, 20685658, 21920025, 23808589, 32284600, 32514176, 34516876, 35819518, 36097290]; PRNP [DIP, HINT, IntAct, Lit-BM-17; PMID 18025469, 18436646, 19204296, 19278656, 16286452, 19927125, 20685658, 21920025, 23808589, 32284600, 32514176, 34516876, 35819518, 36097290]; PSMA3 [HPRD, SPIKE; PMID 16713569]; PTRH1 [Lit-BM-17, SPIKE; PMID 18482256]; PYM1 [Lit-BM-17, SPIKE; PMID 18482256]; RBM22 [Lit-BM-17, SPIKE; PMID 18482256]; RNPC3 [Lit-BM-17, SPIKE; PMID 18482256]; SPARCL1 [HPRD, SPIKE; PMID 15146195, 16713569]; TBPL1 [Lit-BM-17, SPIKE; PMID 18482256]; TSC22D4 [HPRD, Lit-BM-17, SPIKE; PMID 16713569]; UTP4 [Lit-BM-17, SPIKE; PMID 18482256]; ZKSCAN8 [Lit-BM-17, SPIKE; PMID 18482256]

Intercellular roles and location: adhesion, cell adhesion, cell surface, cell surface ligand, extracellular, intracellular, ligand, plasma membrane, plasma membrane peripheral, plasma membrane transmembrane, transmembrane